# CNTN1
Organism: Homo sapiens
Identifier: Q12860
Protein name: Contactin-1

Regulation collected from pathway and interaction resources:
1. PTPRZ1 (Receptor-type tyrosine-protein phosphatase zeta) acts on CNTN1 [Cellinker, DIP, HINT, HPMR, IntAct; PMID 20133774, 21969550, 9118959]
2. CNTNAP1 (Contactin-associated protein 1) activates CNTN1 [HPMR, SIGNOR, Wang; PMID 9118959, 11069942]
3. FYN (Tyrosine-protein kinase Fyn) acts on CNTN1 [HPRD, PhosphoPoint, SPIKE; PMID 7595520, 16713569]
4. CDH6 (Cadherin-6) acts on CNTN1 [Cellinker; PMID 32589946]
5. CNTN2 (Contactin-2) acts on CNTN1 [CellTalkDB, EMBRACE, Fantom5, HPRD, Ramilowski2015, connectomeDB2020, iTALK; PMID 12139915]
6. CNTNAP2 (Contactin-associated protein-like 2) activates CNTN1 [SIGNOR; PMID 11069942]
7. L1CAM (Neural cell adhesion molecule L1) acts on CNTN1 [CellTalkDB, Cellinker, Fantom5, HPRD, Ramilowski2015, STRING, connectomeDB2020, iTALK; PMID 7595520]
8. MCAM (Cell surface glycoprotein MUC18) acts on CNTN1 [CellPhoneDB, Cellinker, Wojtowicz2020; PMID 32822567]
9. NCAM1 (Neural cell adhesion molecule 1) acts on CNTN1 [Cellinker; PMID 7595520]
10. THY1 (Thy-1 membrane glycoprotein) acts on CNTN1 [Cellinker; PMID 7595520]
11. TNC (Tenascin) acts on CNTN1 [CellTalkDB, Cellinker, EMBRACE, Fantom5, HPRD, Ramilowski2015, connectomeDB2020, iTALK; PMID 10103110]
12. Signalling regulators without a cited paper, each acts on CNTN1: ATM [SPIKE]
13. E2F4 (Transcription factor E2F4) regulates transcription of CNTN1 [HTRIdb; PMID 17531812]
14. Binding partners, no direction known: CNTN1 [HPRD, NetPath; PMID 12700241, 7628014, 14567914]; PRNP [HPRD, SPIKE; PMID 15146195, 16713569]; PRNP [HPRD, SPIKE; PMID 15146195, 16713569]; PTPRB [BioGRID, HINT, HPRD; PMID 7628014, 9049255, 12700241, 9584610]

Intercellular roles and location: adhesion, cell adhesion, cell surface, cell surface ligand, extracellular, intracellular, ligand, matrix adhesion, plasma membrane, plasma membrane peripheral, plasma membrane transmembrane, receptor, transmembrane, transmembrane predicted
NetPath pathways: Notch
SignaLink pathways: Notch